Reaction: a uridine in tRNA + S-adenosyl-L-methionine = a 3-[(3S)-3-amino-3-carboxypropyl]uridine in tRNA + S-methyl-5'-thioadenosine
Not balanced or not checked.
Compounds:
- a uridine in tRNA (MNXM1090632; rheaG:13339)
- S-adenosyl-L-methionine (MNXM1363767; chebi:59789), C15H23N6O5S, charge 1, SMILES C[S+](CC[C@H]([NH3+])C(=O)[O-])C[C@H]1O[C@@H](N2C=NC3=C2N=CN=C3N)[C@H](O)[C@@H]1O
- a 3-[(3S)-3-amino-3-carboxypropyl]uridine in tRNA (MNXM1091207; rheaG:16092)
- S-methyl-5'-thioadenosine (MNXM1101977; chebi:17509), C11H15N5O3S, charge 0, SMILES CSC[C@H]1O[C@@H](N2C=NC3=C2N=CN=C3N)[C@H](O)[C@@H]1O

The same reaction in each source database:
- Rhea: a uridine in tRNA + S-adenosyl-L-methionine = a 3-[(3S)-3-amino-3-carboxypropyl]uridine in tRNA + S-methyl-5'-thioadenosine + H(+)

Names: tRNA-uridine aminocarboxypropyltransferase
EC numbers: 2.5.1.25 (tRNA-uridine aminocarboxypropyltransferase)
Source identifiers: Rhea 62432
MetaNetX MNXR171812
